MNXR160194: O specific antigen B band Pputida transport via flipase

Reaction: Undecaprenyl diphospho 2 acetamido 2 deoxy D quinovose [side 1] = Undecaprenyl diphospho 2 acetamido 2 deoxy D quinovose [side 2]
Mass and charge balanced. Transport between compartments.
Compounds:
- Undecaprenyl diphospho 2 acetamido 2 deoxy D quinovose (MNXM1094423; biggM:unquivo)

The same reaction in each source database:
- BiGG OSKTpp (O specific antigen B band Pputida transport via flipase): Undecaprenyl diphospho 2 acetamido 2 deoxy D quinovose [periplasm] = Undecaprenyl diphospho 2 acetamido 2 deoxy D quinovose [cytosol]
